Reaction: 2 nitrite + 2 H(+) + 2 propanal = 2 1-nitropropane + O2
Mass and charge balanced.
Compounds:
- nitrite (MNXM107; chebi:16301), NO2, charge -1, SMILES O=N[O-]
- H(+) (MNXM1; mnx:PROTON), H, charge 1, SMILES [H+]
- propanal (MNXM821; chebi:17153), C3H6O, charge 0, SMILES CCC=O
- 1-nitropropane (MNXM32892; chebi:76261), C3H7NO2, charge 0, SMILES CCC[N+](=O)[O-]
- O2 (MNXM735438; chebi:15379), O2, charge 0, SMILES O=O

The same reaction in each source database:
- SABIO-RK: 0.5 O2 + 1-Nitropropane = Propanal + Nitrite

Names: nitronate monooxygenase
EC numbers: 1.13.12.16 (nitronate monooxygenase)
Source identifiers: SABIO-RK 15164
MetaNetX MNXR172935
